Left side:
- 3-carboxy-2-hydroxy-7-methyl-6-oxo-(2Z,4Z)-octadienoate [2-hydroxy-3-carboxylato-6-oxo-7-methylocta-2,4-dienoate]: CHEBI:28977; formula C10H10O6, charge -2; SMILES CC(C)C(=O)/C=C\C(C(=O)[O-])=C(\O)C(=O)[O-]
- H(+) [hydron]: CHEBI:15378; formula H, charge 1; SMILES [H+]
Right side:
- 2-hydroxy-7-methyl-6-oxo-(2E,4E)-octadienoate [(2E,4Z)-2-hydroxy-7-methyl-6-oxo-2,4-octadienoate]: CHEBI:79380; formula C9H11O4, charge -1; SMILES CC(C)C(=O)/C=C\C=C(\O)C(=O)[O-]
- CO2 [carbon dioxide]: CHEBI:16526; formula CO2, charge 0; SMILES O=C=O
Reaction SMILES (left to right): CC(C)C(=O)/C=C\C(C(=O)[O-])=C(\O)C(=O)[O-].[H+]>>CC(C)C(=O)/C=C\C=C(\O)C(=O)[O-].O=C=O
Status: approved, chemically balanced.

These participants make up RHEA:42572: 3-carboxy-2-hydroxy-7-methyl-6-oxo-(2Z,4Z)-octadienoate + H(+) = 2-hydroxy-7-methyl-6-oxo-(2E,4E)-octadienoate + CO2
Cross-references: KEGG R05377; MetaCyc RXN-667
Comment: Reaction catalyzed by HCOMODA decarboxylase (CmtD)
